lipopolysaccharide N-acetylmannosaminouronosyltransferase
EC 2.4.1.180
Class: Transferases > Glycosyltransferases > Hexosyltransferases
Systematic name: UDP-N-acetyl-alpha-D-mannosaminouronate:lipid I N-acetyl-alpha-D-mannosaminouronosyltransferase
Also called: ManNAcA transferase; uridine diphosphoacetylmannosaminuronate-acetylglucosaminylpyrophosphorylundecaprenol acetylmannosaminuronosyltransferase; UDP-N-acetyl-beta-D-mannosaminouronate:lipid I N-acetyl-beta-D-mannosaminouronosyltransferase (incorrect)

Reaction:
  UDP-N-acetyl-alpha-D-mannosaminouronate + N-acetyl-alpha-D-glucosaminyl-diphospho-ditrans,octacis-undecaprenol = UDP + N-acetyl-beta-D-mannosaminouronyl-(1->4)-N-acetyl-alpha-D-glucosaminyl-diphospho-ditrans,octacis-undecaprenol

Reactions in KEGG:
  UDP-N-acetyl-D-mannosaminouronate + N-Acetyl-D-glucosaminyldiphosphoundecaprenol <=> N-Acetyl-beta-D-mannosaminuronosyl-(1->4)-N-acetyl-alpha-D-glucosaminyl-diphospho-ditrans,octacis-undecaprenol + UDP (R04477)

Substrates:
  UDP-N-acetyl-alpha-D-mannosaminouronate; N-acetyl-alpha-D-glucosaminyl-diphospho-ditrans,octacis-undecaprenol

Products:
  UDP; N-acetyl-beta-D-mannosaminouronyl-(1->4)-N-acetyl-alpha-D-glucosaminyl-diphospho-ditrans,octacis-undecaprenol

Comment:
  Involved in the biosynthesis of common antigen in Enterobacteriaceae.

Orthologs:
  UDP-N-acetyl-D-mannosaminouronate:lipid I N-acetyl-D-mannosaminouronosyltransferase (wecG, rffM, K02852): E. coli rffM

History:
  EC 2.4.1.180 created 1990, modified 2011

References:
  Barr K et al. Characterization of an Escherichia coli rff mutant defective in transfer of N-acetylmannosaminuronic acid (ManNAcA) from UDP-ManNAcA to a lipid-linked intermediate involved in enterobacterial common antigen synthesis. J Bacteriol 170:228-33 (1988) PMID:3275612
